Participants:
- (9Z,12Z)-octadecadienoate [linoleate]: CHEBI:30245; formula C18H31O2, charge -1; SMILES CCCCC/C=C\C/C=C\CCCCCCCC(=O)[O-]
- reduced [NADPH--hemoprotein reductase]: GENERIC:11964; reactive part FMNH2 (CHEBI:57618)
- O2 [dioxygen]: CHEBI:15379; formula O2, charge 0; SMILES O=O
- 17-hydroxy-(9Z,12Z)-octadecadienoate [(9Z,12Z)-17-hydroxyoctadeca-9,12-dienoate]: CHEBI:144041; formula C18H31O3, charge -1; SMILES CC(O)CCC/C=C\C/C=C\CCCCCCCC(=O)[O-]
- oxidized [NADPH--hemoprotein reductase]: GENERIC:11965; reactive part FMN (CHEBI:58210)
- H2O [water]: CHEBI:15377; formula H2O, charge 0; SMILES O
- H(+) [hydron]: CHEBI:15378; formula H, charge 1; SMILES [H+]
Reaction SMILES (left to right): CCCCC/C=C\C/C=C\CCCCCCCC(=O)[O-].CC1=C(C)C=C2C(=C1)NC1=C(NC(=O)NC1=O)N2C[C@H](O)[C@H](O)[C@H](O)COP(=O)([O-])[O-].O=O>>CC(O)CCC/C=C\C/C=C\CCCCCCCC(=O)[O-].CC1=C(C)C=C2C(=C1)/N=C1/C(=O)[N-]C(=O)N=C1N2C[C@H](O)[C@H](O)[C@H](O)COP(=O)([O-])[O-].[H]O[H].[H+]
Status: approved, chemically balanced.

Enzymes curated in Swiss-Prot (3 proteins, 3 organisms):
- Rattus norvegicus (Rat): Cyp4a10, Cytochrome P450 4A10 (P08516; physiological direction left-to-right; experimental; PMID:10362749)
- Starmerella bombicola (Yeast) (Candida bombicola): cyp52M1, Cytochrome P450 52-M1 (B8QHP1; experimental; PMID:24242247)
- Mus musculus (Mouse): Cyp4a10, Cytochrome P450 4A10 (O88833; physiological direction left-to-right; by similarity)

Literature: PMID:24242247, PMID:9866708

These participants make up RHEA:60932: (9Z,12Z)-octadecadienoate + reduced [NADPH--hemoprotein reductase] + O2 = 17-hydroxy-(9Z,12Z)-octadecadienoate + oxidized [NADPH--hemoprotein reductase] + H2O + H(+)
Gene Ontology function: GO:0120319 long-chain fatty acid omega-1 hydroxylase activity
Specific form of: an (omega-1)-ethyl fatty acid + reduced [NADPH--hemoprotein reductase] + O2 = an (omega-1)-hydroxy-long-chain fatty acid + oxidized [NADPH--hemoprotein reductase] + H2O + H(+) (RHEA:60936)
